MNXR177739: RXN0-6525.c

Reaction: mutated tRNA (MNXM19484) = nucleoside 5'-phosphate (MNXM737906)
Not balanced or not checked.
Compounds:
- mutated tRNA (MNXM19484; metacycM:MUTATED-TRNA)
- nucleoside 5'-phosphate (MNXM737906; chebi:16701), C5H9O6P*2, charge 0, SMILES [*][C@@H]1[C@H](O)[C@@H](COP(=O)(O)O)O[C@H]1[*]
EC numbers: 3.1.13.1 (exoribonuclease II)

The same reaction in each source database:
- ModelSEED rxn26422 (RXN0-6525.c): MUTATED-TRNA = Nucleoside-Monophosphates
